Kinetic measurements of one enzymatic reaction
Sus scrofa: alcohol dehydrogenase (NADP+) (EC 1.1.1.2).
  forward direction; rate law Dalziel equation for two substrate reaction; pH 8.5, 25 °C; concentration(Cyclohexanol) 0.004 to 0.02 M, unknown(p-Nitroso-N-dimethylaniline) 2.25e-05 ± 1.4e-06 M s, concentration(p-Nitroso-N-dimethylaniline) 0 to 0.0001 M, unknown(NADPH) 0.0025 ± 0.0003 M s, concentration(NADP+) 0.001 M, concentration(NADPH) 0 to 4e-05 M, kcat 2.44 s^-1, unknown 0.41 ± 0.06 s, unknown 9.5e-08 ± 2e-08 M^2 s
Sus scrofa: alcohol dehydrogenase (NADP+) (EC 1.1.1.2), AKR1A1 (P50578). Source: Investigation of the arylnitroso reductase activity of pig liver aldehyde reductase (PMID 3527154).
  forward direction; tissue liver; rate law Dalziel equation for two substrate reaction; pH 7, 25 °C; Kd(NADPH) 2.2e-06 ± 8e-07 M, unknown(p-Nitroso-N-dimethylaniline) 1.29e-05 ± 1.6e-06 M s, unknown(NADPH) 2.9e-07 ± 3e-08 M s, unknown 2.9e-11 ± 7e-12 M^2 s, unknown 0.024 ± 0.004 s, kcat 41.7 s^-1, concentration(NADPH) 0 to 4e-05 M, concentration(p-Nitroso-N-dimethylaniline) 0 to 5e-05 M
  forward direction; tissue liver; rate law Dalziel equation for two substrate reaction; pH 8.5, 25 °C; unknown(NADPH) 2.6e-07 ± 2e-08 M s, concentration(NADPH) 0 to 4e-05 M, kcat 22.2 s^-1, unknown(p-Nitroso-N-dimethylaniline) 4.8e-06 ± 3e-07 M s, Kd(NADPH) 1.8e-06 ± 4e-07 M, unknown 8.6e-12 ± 2.1e-12 M^2 s, concentration(p-Nitroso-N-dimethylaniline) 0 to 5e-05 M, unknown 0.045 ± 0.005 s

Reaction: H+ + NADPH + p-Nitroso-N-dimethylaniline <-> NADP+ + N,N-Dimethyl-1,4-phenylenediamine (SABIO-RK)